HAUS3: pathway-derived functional interactions
Reactome functional interaction network. Organism: Homo sapiens.

HAUS3 acts on [catalysis] RAB8A.
HAUS3 is acted on by [activation] SEPTIN2.
HAUS3 is acted on by [catalysis, same complex, shared input] PLK1.
HAUS3 is functionally linked, without direction, to [same complex, shared input] AHI1, AJUBA, B9D1, B9D2, BORA, C2CD3, CC2D2A, CEP164, CEP83, CEP89, FBF1, HMMR, MARK4, MKS1, MZT1, MZT2A, MZT2B, NEDD1, NME7, NPHP1, NPHP4, NUMA1, RAB11A, RAB3IP, RPGRIP1L, SCLT1, TCTN1, TCTN2, TCTN3, TMEM216, TMEM67, TPX2, TTBK2, TUBG1, TUBG2, TUBGCP2, TUBGCP3, TUBGCP4, TUBGCP5, TUBGCP6.
HAUS3 is functionally linked, without direction, to [same complex] ACTR1A, AKAP9, ALMS1, AURKA, CCP110, CDK1, CDK5RAP2, CEP131, CEP135, CEP152, CEP162, CEP192, CEP250, CEP290, CEP41, CEP43, CEP57, CEP63, CEP70, CEP72, CEP76, CEP78, CEP97, CETN2, CKAP5, CLASP1, CNTRL, CPAP, CSNK1D, CSNK1E, DCTN1, DCTN2, DCTN3, DYNC1H1, DYNC1I2, DYNLL1, HAUS1, HAUS2, HAUS4, HAUS5, HAUS6, HAUS7, HAUS8, HSP90AA1, IQCB1, KIF24, MAPRE1, NDE1, NEK2, NINL, ODF2, OFD1, PAFAH1B1, PCM1, PCNT, PLK4, PPP2R1A, PRKACA, PRKAR2B, SDCCAG8, SFI1, SSNA1, TUBA1A, TUBA4A, TUBB, TUBB4A, TUBB4B, YWHAE, YWHAG.